L-isoleucine biosynthesis in Koribacter versatilis (strain Ellin345)

Class: Amino-acid biosynthesis

Sub-pathway: L-isoleucine from 2-oxobutanoate
Step 2 of 4: Ketol-acid reductoisomerase (NADP(+)), gene ilvC (Acid345_3106), UniProt Q1ILZ3, EC 1.1.1.86
  (2R)-2,3-dihydroxy-3-methylbutanoate + NADP(+) = (2S)-2-acetolactate + NADPH + H(+) [RHEA:22068]
  (2R,3R)-2,3-dihydroxy-3-methylpentanoate + NADP(+) = (S)-2-ethyl-2-hydroxy-3-oxobutanoate + NADPH + H(+) [RHEA:13493]
  Cofactors: Mg(2+)
  Evidence for the pathway: by sequence model
Step 3 of 4: Dihydroxy-acid dehydratase, gene ilvD (Acid345_3109), UniProt Q1ILZ0, EC 4.2.1.9
  (2R)-2,3-dihydroxy-3-methylbutanoate => 3-methyl-2-oxobutanoate + H2O [RHEA:24809]
  (2R,3R)-2,3-dihydroxy-3-methylpentanoate => (S)-3-methyl-2-oxopentanoate + H2O [RHEA:27694]
  Cofactors: [2Fe-2S] cluster, Mg(2+)
  Evidence for the pathway: by sequence model
